Pathway: tetrahydrofolate interconversion
Organism: Anaeromyxobacter sp. (strain K)

Class: One-carbon metabolism

Member: Serine hydroxymethyltransferase, gene glyA (AnaeK_2836), UniProt B4UIM7, EC 2.1.2.1
  (6R)-5,10-methylene-5,6,7,8-tetrahydrofolate + glycine + H2O = (6S)-5,6,7,8-tetrahydrofolate + L-serine [RHEA:15481]
  Cofactors: pyridoxal 5'-phosphate
  Location: Cytoplasm
  Function: Catalyzes the reversible interconversion of serine and glycine with tetrahydrofolate (THF) serving as the one-carbon carrier. This reaction serves as the major source of one-carbon groups required for the biosynthesis of purines, thymidylate, methionine, and other important biomolecules. Also exhibits THF-independent aldolase activity toward beta-hydroxyamino acids, producing glycine and aldehydes, via a retro-aldol mechanism.
  Evidence for the pathway: by sequence model
